# pyranose oxidase
EC 1.1.3.10
Class: Oxidoreductases > Acting on the CH-OH group of donors > With oxygen as acceptor
Systematic name: pyranose:oxygen 2-oxidoreductase
Also called: glucose 2-oxidase; pyranose-2-oxidase

Reaction
- D-glucose + O2 = 2-dehydro-D-glucose + H2O2

Reactions in KEGG
- D-Glucose + Oxygen <=> 2-Dehydro-D-glucose + Hydrogen peroxide (R00302)

Substrates
- D-glucose; O2

Products
- 2-dehydro-D-glucose; H2O2

Comment
- A flavoprotein (FAD). Also oxidizes D-xylose, L-sorbose and D-glucono-1,5-lactone, which have the same ring conformation and configuration at C-2, C-3 and C-4.

Orthologs
- pyranose oxidase (P2OX, K23272)

History
- EC 1.1.3.10 created 1972

References
- Janssen FW and Ruelius HW. Carbohydrate oxidase, a novel enzyme from Polyporus obtusus. II. Specificity and characterization of reaction products. Biochim Biophys Acta 167:501-10 (1968) PMID:5722278
- Machida et al. Purification and properties of pyranose oxidase from Coriolus versicolor. Agric Biol Chem 48:2463-2470 (1984)
- Neidleman et al. Process for the production of fructose. Chem Abstr 94:20737 (1981)
- Ruelius HW et al. Carbohydrate oxidase, a novel enzyme from Polyporus obtusus. I. Isolation and purification. Biochim Biophys Acta 167:493-500 (1968) PMID:5725162
